Curated chemical-gene interactions, Comparative Toxicogenomics Database
Organism: Rattus norvegicus

The compound binds to protein:
- Ar (PMID 14565775)

The compound results in increased activity of protein:
- Esr1 (PMID 12504345)

Compound: 4-hydroxybenzophenone (MeSH C024292)
